Organism: Corynebacteriaceae
Source: RegPrecise 3
Regulator type: Transcription factor
Genomes: Corynebacterium glutamicum ATCC 13032 (4 genes); Corynebacterium aurimucosum ATCC 700975 (9 genes)
Most common sites: ATGGGCGAAATATTGTCTACAAC, GTTGTAGACAATATTTCGCCCAT, AATGGTGAGAAATTGTCCACAAT, TGGGGATAGAAATTCTGCACGAT, TAGGTGCAAAATTTATACACCCT, ATCGTGCAGAATTTCTATCCCCA

Regulated gene orthologs, most conserved first:
- gabT2 (Gamma-aminobutyrate:alpha-ketoglutarate aminotransferase (EC 2.6.1.19)): 2 of 2 genomes (cg0566, cauri_0646)
- gabP (Predicted amino acids permease): 2 of 2 genomes (cg0568, cauri_0647)
- gabR (Predicted transcriptional regulator of gamma-aminobutyrate utilization, COG2508 family): 2 of 2 genomes (cg0565, cauri_0644)
- gabD2 (Succinate-semialdehyde dehydrogenase [NADP+] (EC 1.2.1.16)): 1 of 2 genomes (cg0567)
- hapE (4-hydroxyacetophenone monooxygenase (EC 1.14.13.84)): 1 of 2 genomes (cauri_0642)
- lipN (Putative lipase/esterase): 1 of 2 genomes (cauri_0641)
- gabD1 (Succinate-semialdehyde dehydrogenase [NADP+] (EC 1.2.1.16)): 1 of 2 genomes (cauri_0649)
- cauri_0648 (Hypothetical protein): 1 of 2 genomes (cauri_0648)

Regulog: GabR - Corynebacteriaceae
Biological process: Gamma-aminobutyrate utilization
Regulator family: [Other]
